Possible Homo sapiens genes, matched automatically to the figure's text: FOXM1, CCNB1, AURKB, SKP2, PLK1, PLAU

Caption: A model for FOXM1’s role in thyroid cancer. Schematic representation of the molecular pathways linked to FOXM1 upregulation in ATC (+ and − refer to activating or inhibitory signals respectively) and gene targets whose expression is stimulated by FOXM1. This pathway can be therapeutically targeted at multiple levels; as shown here and in , these levels include FOXM1 itself (thiostrepton) and PI3K (LY294002).
Paper: FOXM1 is a molecular determinant of the mitogenic and invasive phenotype of anaplastic thyroid carcinoma. Roberto Bellelli, et al. Endocr Relat Cancer. ;19(5):695-710. PMC3637951, F7
Pathway figure: FOXM1’s role in thyroid cancer
